Increased, Vitellogenin synthesis
Key event 418, AOP-Wiki

Level of organisation: Cellular
Cell type: kidney cell
Component: process gene expression (GO:0010467), object vitellogenins (D014819), action increased

Part of:
- ER agonism leading to reduced survival due to renal failure (AOP 53, as key event)